EC 1.1.1.202: 1,3-propanediol dehydrogenase

Reaction catalysed:
- propane-1,3-diol + NAD(+) = 3-hydroxypropanal + NADH + H(+)
Other names: 1,3-propanediol oxidoreductase; 3-hydroxypropionaldehyde reductase
Class: Oxidoreductases (EC 1.-.-.-) > Acting on the CH-OH group of donors (EC 1.1.-.-) > With NAD(+) or NADP(+) as acceptor (EC 1.1.1.-)
Rhea reactions: propane-1,3-diol + NAD(+) = 3-hydroxypropanal + NADH + H(+) (RHEA:23188)
Cofactors recorded on its proteins: Fe cation (2)

Swiss-Prot proteins (2 in 2 organisms):
- Citrobacter freundii: dhaT (P45513)
- Klebsiella pneumoniae: dhaT (Q59477)
